TUBGCP4 (tubulin, gamma complex associated protein 4)
Signalling relations curated in SPIKE. Organism: Homo sapiens.

Member of: Tubulin gamma (family)
Interacts with: PHLDA3 (IP) [PMID 17353931]; ADAMTSL4 (Y2H) [PMID 19060904]; GFAP (Y2H) [PMID 16189514]; AP2B1 (Y2H) [PMID 16189514]; SDSL (Y2H) [PMID 16189514]; KRT18 (Y2H) [PMID 16189514]; STN1 (Y2H) [PMID 16189514]; RPRD1B (Y2H) [PMID 16189514]; KRT15 (Y2H) [PMID 16189514]; KCTD17 (Y2H) [PMID 16189514]; PAK5 (Y2H) [PMID 16189514]; CHIC2 (Y2H) [PMID 19060904]; FBF1 (Y2H) [PMID 16189514, 19060904]; RAB5IF (IP) [PMID 17353931]; CCDC85B (Y2H) [PMID 16189514]; MAD1L1 (Y2H) [PMID 16189514]; VIM (Y2H) [PMID 16189514]; GOLGA2 (Y2H) [PMID 16189514]; SDS (Y2H) [PMID 19060904]; TRIM27 (Y2H) [PMID 19060904]